Organism: Rattus norvegicus
Assembly: Heterodimer

Components:
1. Cdk4 (Cyclin-dependent kinase 4, UniProt P35426), 1 copy
2. Ccnd3 (G1/S-specific cyclin-D3, UniProt P48961), 1 copy

EC: 2.7.11.22
Evidence: biological system reconstruction evidence based on orthology evidence used in manual assertion (ECO:0005544)

Complex: Cyclin D3-CDK4 complex
Complex Portal accession: CPX-2078

Required for G1 to S phase transition of the mitotic cell cycle. Phosphorylation of Rb proteins by cyclin D:CDK4 complexes leads to their partial inactivation which allows transcription of E2F-controlled genes such as cyclin E1, which activates the downstream Cdk2 kinase. Complex formation enables substrate binding to the kinase, leads to a rearrangement of the catalytic site and exposes Thr-172 of CDK4 for phosphorylation and subsequent activation.

Gene Ontology: cyclin D3-CDK4 complex (GO:0097130); G1/S transition of mitotic cell cycle (GO:0000082)